bisphenol A (part 4 of 39)
Homo sapiens, Comparative Toxicogenomics Database, MeSH C006780

- LCN15, LDHA, LDLR, LEAP2, LGALS2, LGALS3, LGALS3BP, LGR4, LGR5, LIF, LIG1, LIME1, LINC00261, LIPA, LIPC, LMNB1, LMNB2, LONP1, LOX, LOXL4, LPAR6, LPIN2, PLPPR1, LRP10, LRRC45, LRRC59, LRRFIP1, LSM10, LSM3, LSM4, LSM7, LSS, LTAP1, LTBR, LTV1, LURAP1L, LYZ, LZTS2, LZTS3, MAD2L1, MAFG, MAFK, MAGED1, MAGED4B, MAP1B, MAP1LC3B, MAP1LC3B2, MAP2K2, MAP4K4, MAPK12, MAPK6, MARCKSL1, MARS1, MATN3, MBNL3, MCFD2, MCL1, MCM2, MCM3, MCM4, MCM5, MCM6, MCM7, MCM8, MDH1, MDK, MDM2, MED10, MEF2B, MELK, MEPCE, METRNL, METTL5, MGAT4B, MGST1, MGST2, MGST3, MIA2, MIF, MIR1244-1, MIR1244-2, MIR210HG, MIR22HG, MIR4315-1, MIR4435-2HG, MIR4442, MIR4737, MIR564, MIR612, MIR641, MIR663A, MIS18A, MIXL1, MKI67, MLXIPL, MMD, MMP11, MOCOS, MOSPD1, MPC2, MPHOSPH10, MPST, MPV17L, MRPL11, MRPL13, MRPL23, MRPL33, MRPS5, MSH2, MSH6, MSMO1, MST1, MST1P2, MT1A, MT1E, MT1F, MT1G, MT1M, MT1X, MT2A, MTHFD1L, MTHFD2, MTIF2, MTMR10, MTSS2, MTTP, MVD, MXD1, MXD4, MYBL2, MYDGF, COPS9, MYH10, MYL12A, MYL12B, MYL6, MYL6B, MYORG, MZT2A, MZT2B, NAA10, NAA20, NAALADL1, NACA, NADSYN1, NAGS, NARF, NARS1, NASP, NAT9 (PMID 30903817)
- NCAPD2, NCAPG, NCKAP1, NCOA4, NCR3LG1, NDUFA1, NDUFA11, NDUFA13, NDUFA2, NDUFA7, NDUFAB1, NDUFAF2, NDUFB1, NDUFB2, NDUFB3, NDUFB4, NDUFB6, NDUFB7, NDUFB8, NDUFC1, NDUFC2, NDUFS5, NEAT1, NEDD8, NEK6, NET1, NEU1, NEU4, NFE2L2, NFIL3, NFS1, NGRN, NHERF1, NID1, NIFK, NINJ1, NIPSNAP1, NKAP, NKD1, NME4, NMRAL2P, NOL7, NOP10, NOP16, NOP2, NOP58, NOTUM, NPC1, NPM1, NPTXR, NQO1, NR1D1, NREP, NRM, NSDHL, NSMF, NT5DC2, NUCB2, NUDT1, NUDT21, NUP210, NUPR1, NUS1, NUSAP1, OAZ1, OBSL1, ODAM, ODC1, ONECUT1, ORC1, ORM1, ORM2, ORMDL3, OSCAR, OSER1, OST4, P4HA1, P4HA2, P4HB, PABPC1, PABPC1L, PAFAH1B3, PAH, PAICS, PAK1IP1, PALLD, PALMD, PAM16, PAPSS1, PAQR8, PARD3, PARK7, PARP1, PCBP1, PCBP2, PCGF5, PCK2, PCLAF, PCNA, PCSK1N, PCSK9, PCYOX1, PCYT2, PDIA3, PDK1, PDLIM3, PDLIM7, PDXDC1, PDZK1, PEA15, PEBP1, PECR, PEG3, PET100, PFDN2, PFDN5, PFKFB3, PFKFB4, PFKL, PFN1, PGAM1, PGAM4, PGC, PGD, PGK1, PGM1, PGM3, PGRMC1, PHC2, PHKA2, PHLDA2, PHPT1, PHYH, PHYHIPL, PIGZ, PIM3, PIP4K2C, PIPOX, PIR, PKD1P1, PKM, PLA2G12B, PLCD3, PLEKHB1, PLIN2, PLK3, PLLP, PLOD1, PLOD2, PLOD3 (PMID 30903817)
- PLPP5, PLS3, PLXNB2, PNCK, PNO1, PNRC2, PODXL2, POLR1H, POLR2E, POLR2L, POLR3E, POR, PPDPF, PPIA, PPIB, PPIH, PPM1H, PPP1R11, PPP1R35, PPP1R3C, PPP2CB, PPP4R2, PQBP1, PRADC1, PRDX2, PRDX3, PRDX4, PREB, PRELID1, PRIM1, PRKAR1A, PRKCSH, PRKRA, PRMT1, PRMT5, PRNP, PRODH2, PROS1, PRR13, PRSS8, PSAP, PSAT1, PSMA2, PSMA6, PSMC4, PSMD12, PSMD14, PSMD7, PSME1, PSMF1, PSRC1, PTCHD4, PTGR1, PTK7, PTMA, PTMS, PTP4A1, PTPN12, PTPRH, PTRH2, PTTG1, PTTG1IP, PUS10, PXDC1, PXMP2, PYGB, QARS1, QDPR, QNG1, QPRT, RAB10, RAB11FIP4, RAB17, RAB1A, RAB42, RAB43, RAB5A, RAB5IF, RAB6A, RABGGTB, RACK1, RAD23A, RAD51AP1, RAD51C, RALA, RANBP1, RANBP9, RARRES2, RASD1, RB1CC1, RBBP7, RBCK1, RBM4B, RBMX, RBP4, RBP5, RBX1, RCL1, RCN2, REEP6, RELN, RENBP, RFC2, RFC5, RFFL, RHBDD2, RHBG, RHEB, RHOA, RHOBTB1, RHOQ, RIDA, RMI2, RNASE4, RNASEH2A, RNASET2, RNF10, RNF128, RNF43, RNH1, RNU11, RNU6ATAC, ROMO1, RPA1, RPA3, RPF2, RPL10, RPL10A, RPL12, RPL13A, RPL14, RPL15, RPL17, RPL18, RPL19, RPL21, RPL21P28, RPL22, RPL22L1, RPL23, RPL24, RPL26, RPL27, RPL30, RPL34, RPL35A, RPL36, RPL36AL, RPL37, RPL37A (PMID 30903817)
- RPL38, RPL39, RPL4, RPL41, RPL6, RPL7, RPL7A, RPL8, RPL9, RPLP0, RPLP1, RPLP2, RPN1, RPP21, RPP40, RPS10, RPS12, RPS13, RPS14, RPS15, RPS15A, RPS17-PS14, RPS18, RPS19, RPS2, RPS21, RPS24, RPS26, RPS27, RPS27A, RPS27L, RPS29, RPS3A, RPS4X, RPS5, RPS6, RPS6KA3, RPS8, RPSA, RPSA2, RRAS2, RRBP1, RRM1, RRM2, RRP12, RRP9, RSL1D1, RSL24D1, RTCA, RTN3, S100A11, S100A16, S100A4, S100P, SARDH, SAT1, SAT2, SBDS, SBDSP1, SCARA3, SCARB1, SCARNA22, SCD, SCFD1, SCN1A, SCN9A, SCP2, SDC2, SDC4, SDHA, SDHC, SEC13, SEC23B, SEC24D, SEC61A1, SELENOP, SELENOS, SELENOK, SEM1, SEMA4G, SEPHS2, SERF2, SERINC2, SERP1, SERPINA1, SERPINA11, SERPINA3, SERPINA4, SERPINA5, SERPINA6, SERPINA7, SERPINB8, SERPINC1, SERPIND1, SERPINE1, SERPINE2, SERPINF1, SERPINF2, SESN2, SET, SF1, SFN, SFXN3, SGK1, SH3BGRL, SH3BGRL3, SH3TC1, SHC1, SHMT1, SHMT2, SIL1, SIVA1, SKP2, SLC13A3, SLC13A5, SLC16A3, SLC17A9, SLC1A4, SLC20A1, SLC22A15, SLC22A31, SLC22A7, SLC23A2, SLC25A1, SLC25A10, SLC25A36, SLC25A5, SLC25A6, SLC27A4, SLC29A1, SLC29A3, SLC29A4, SLC2A1, SLC2A14, SLC2A2, SLC2A3, SLC2A4RG, SLC30A10, SLC33A1, SLC35B1, SLC35F6, SLC37A4, SLC38A1, SLC38A2, SLC38A3, SLC39A4, SLC39A5, SLC51A, SLC51B, SLC52A2 (PMID 30903817)
- SLC5A6, SLC5A9, SLC66A1, SLC6A8, SLC7A1, SLC9D1, SLCO2B1, SLIRP, SMARCA1, SMIM20, SMIM24, SMIM26, SMIM3, SMLR1, SMO, SMOX, SMYD2, SNAR-B2, SNHG1, SNHG17, SNHG29, SNHG32, SNHG5, SNHG8, SNORA12, SNORA16A, SNORA17A, SNORA18, SNORA20, SNORA22, SNORA24, SNORA27, SNORA2A, SNORA2C, SNORA3A, SNORA4, SNORA41, SNORA17B, SNORA48, SNORA50C, SNORA52, SNORA57, SNORA61, SNORA63, SNORA67, SNORA68, SNORA70, SNORA71A, SNORA71B, SNORA72, SNORA7A, SNORA7B, SNORA8, SNORD10, SNORD103B, SNORD104, SNORD116-8, SNORD15B, SNORD16, SNORD21, SNORD22, SNORD45A, SNORD65, SNORD89, SNORD97, SNRNP25, SNRPC, SNRPD2, SNRPD3, SNRPE, SNRPF, SNRPG, SNRPN, SNTB1, SNURF, SNX5, SOAT2, SOCS6, SOD1, SORBS3, SORT1, SOX9, SP5, SPAG4, SPAG5, SPAG9, SPARC, SPC24, SPC25, SPSB1, SPTBN1, SPTLC3, SQLE, SQSTM1, SRARP, SRC, SREBF1, SRM, SRP14, SRP19, SRP54, SRP72, SRP9, SRPRA, SRPRB, SRSF10, SRSF2, SRSF3, SRSF5, SRXN1, SSC4D, SSR1, SSR2, SSR3, SSR4, ST6GAL1, ST6GALNAC4, STARD10, STK40, STMN3, STRAP, STRN3, STX10, STX3, SUCLG2, SULT1A1, SULT1A2, SULT1A4, SULT2A1, SUMO2, SUMO3, SUPT16H, TACC3, TAF13, TAF1D, TAF9, TAFA5, TALDO1, TANK, TARS1, TATDN1, TAX1BP1, TCEA1, TCEA3, TCEAL8, TCF19, TCIM, TCP1, TECR, TESC (PMID 30903817)
- TF, TFDP1, TFE3, TFPI, TFRC, TGFBI, TGFBR3, TGIF1, THEM6, THOC3, TIA1, TIMM44, TIMM8B, TIMM9, TIMP1, TK1, TKFC, TM4SF1, TM4SF5, TM7SF2, TM7SF3, TM9SF1, TMA7, TMBIM1, TMC6, TMCC1, TMED5, TMED9, TMEM106C, TMEM120A, TMEM121, TMEM123, TMEM141, TMEM147, TMEM14A, TMEM14B, TMEM256, TMEM37, TMEM41B, TMEM45A, TMEM45B, TMEM97, TMEM98, TMPO, TMSB10, TMT1A, TNFRSF10B, TNFRSF12A, TNFRSF19, TNFRSF1A, TNFSF10, TNNI2, TNS1, TNS3, TOM1, TOMM20, TOMM5, TOMM6, TOMM7, TOP1, TOP2A, TP53TG1, TPGS2, TPI1, TPT1, TPX2, TRAM1, TRAM2, TRIB1, TRIM24, TRIM44, TRIM65, TRMT112, TRPV2, TSG101, TSKU, TSPAN14, TSPAN6, TSSC4, TTC14, TTC21B, TTC3, TTL, TTR, TTYH3, TUBA1B, TUBB, TUBB1, TUBB4B, TUBB6, TUBE1, TWF2, TXN, TXNL1, TXNRD1, TYMP, TYMS, TYMSOS, UBALD2, UBC, UBD, UBE2D3, UBE2J1, UBE2M, UBE2N, UBE2T, UBL5, UBQLN1, UCHL3, UFM1, UGCG, UGDH, UGT2A3, UGT2B10, UHRF1, UNC93A, UNG, UPK3A, UQCR10, UQCRC2, UQCRH, UQCRQ, USF2, UTP4, VAMP8, VAT1, VAV3, VIL1, VKORC1, VMP1, VRK2, VSNL1, VTN, VWA1, WAC, WARS1, WBP1, WBP2, WDR1, WDR43, WDR45, WDR54, WDR74, WIPI1, XPOT, XRCC6, YARS1, YBX3, YIPF4, YME1L1 (PMID 30903817)
- YRDC, YTHDF1, YWHAH, YWHAQ, ZC3H15, ZDHHC18, ZFAND2A, ZFAND3, ZFAND5, ZFAS1, ZFR, ZNF146, ZNF395, ZNF593, ZNF746, ZNF768, ZPR1, ZWINT, ZYX (PMID 30903817)
- ABAT, ALCAM, ALDH1A1, ALDH3A1, ANKRD13C, APBB2, ARG2, ARNT2, ATF3, ATP1A2, BAIAP2, BBOX1, C11orf52, CA12, CABP4, CALCRL, CARS1, CAVIN2, CCDC146, CCN2, CDH18, CDH6, CDH8, CEBPD, CFAP126, CHAC1, CHGA, CLMN, CPSF6, CSPG5, CXCL3, CYP1A1, CYP1B1, DACT1, DDIT3, DEPTOR, DGCR2, DNAJB9, DUSP5, EDN1, EDN2, EGR1, ELL2, ENC1, ERFE, ERP27, ESR1, ETV5, EZH1, FGD3, FGF18, FGF21, FGFR2, FGFR3, FHL2, FOS, FOSL1, FST, FUS, G0S2, GABRP, GBP1, GCLC, GDF10, GDF15, GLS, GPRC5A, GSAP, HACD2, HES2, HHIP, HINT3, HKDC1, HPS3, HSP90B1, HSPA5, HYOU1, IER3, IER5L, IFRD1, IGFBP3, IGFBP6, IL1A, INHBE, INSIG1, IQCH, KAT2B, KCNIP1, KCNJ16, KLF4, KLF9, KLHL14, KRT23, KRT5, KRTAP2-1, LAMP3, LATS2, LIMK2, LIX1, LMO3, LRP2, LRRC70, LYPD1, MAFF, MAL, MANF, MAP3K1, ME1, MED8, MEOX1, MIR21, MLPH, MMP10, MXRA5, MYC, MYCN, NCALD, NDRG1, NDRG2, NEDD9, NGFR, NIBAN1, NOL4, NR4A1, NRP1, OSGIN1, PBLD, PDK4, PEG10, PIM1, PKIB, PLXNA4, PMAIP1, PPP1R15A, PRIMA1, PRPF38A, PRSS23, PSMD5, PTEN, PTGS1, PTGS2, PVR, QTGAL, RAB39B, RAPGEF3, RASGRP1, RBM24, RBMS2, RIBC2, RIPOR2 (PMID 20170705)
- RMDN2, RUBCNL, S100A1, SARS1, SCARF1, SETBP1, SIPA1L2, SLC1A3, SLC1A5, SLC2A12, SLC30A1, SLC3A1, SLC3A2, SLC40A1, SLC7A11, SLC7A5, SLC8A1, SLFN5, SMAD6, SORBS2, SOX4, SOX5, SPP1, SPRY2, STC1, STON2, SUZ12, TGFA, TGFB2, TKT, TMPRSS2, TP53INP1, TPM1, TPPP3, TRIB3, TSLP, TSPAN1, TSPAN2, TTC12, UPP1, VGLL1, VTCN1, ZMYND10, ZNF423, ZNF488, ZNF496, ZNRF1, ZSCAN30 (PMID 20170705)
- AIFM1, AREG, BABAM2, BCL2L11, BIK, BIRC2, BIRC5, BTF3P12, CASP2, CASP5, CCNA2, CCNB1, CCND3, CCNE2, CCNI, CDK10, CFLAR, CKLF, E2F4, EIF2B1, EIF4E, FCMR, FIBP, GRB14, HMOX2, HRAS, IGF1, IGFBP5, IRAK1, MAZ, MED6, MYB, MYCLP1, NOL3, PTAFR, RAB32, RAN, SLC75A1, TFAP2C, TGFB1, TGFBRAP1, TIE1, TRAF5 (PMID 21826169)
- ABCA7, ACER2, ARHGAP21, ATP9B, CNTLN, EIF2AK3, EIF4ENIF1, EPB41L4A, EXD2, EXD3, FBH1, FKBP4, FSIP1, KPNA5, LGALS7, LRRC42, SAXO6, MPP1, NUDCD1, NUTM2F, PPP1R21, SCARNA9L, SPIN4, TMEM190, TNFRSF10C, TXNL4B, WNT3A, ZBTB25, ZKSCAN4, ZNF222, ZNF223, ZNF649, ZNF791 (PMID 22574217)
- ASNS, ASPM, CCL2, CCNB2, CENPF, CKAP2, KIF15, KRT19, PBK, STC2, STMN1, TMSB15A, UBE2C (PMID 19490990)
- ABCB1, CYP2B6, CYP3A4, FASN, PLIN1 (PMID 24793377)
- ANAPC2, AURKA, CCNB3, PDE3B, PLK1 (PMID 35628146)
- CAPRIN1, PLSCR1, PROK2, ZBTB16 (PMID 27010169)
- DDX46, HDAC2, HNRNPD, TDG (PMID 33670352)
- ESRRG, HSD11B2, HSD17B1, PLAC1 (PMID 35220427)
- FLG, IVL, KRT1, KRT10 (PMID 28701262)
- CASP1, IL1B, PYCARD (PMID 35439536)
- CRLF2, DPY19L2P4, IL12A (PMID 31715268)
- ALKBH5, FTO (PMID 38354435)
- BAX, BCL2 (PMID 31916403)
- CCND1, CDKN1A (PMID 22307313)
- CYP2S1, PPARA (PMID 36466761)
- CDK6 (PMID 27998958)
- EZH2 (PMID 28765096)
- LPL (PMID 32175033)
- NFKB1 (PMID 34486460)
- NFKBIA (PMID 27522653)
- TNNT2 (PMID 31830493)

Bisphenol A results in increased expression of protein:
- AACS, AAR2, AARS1, ABCB6, ABCB8, ABCD1, ABCF1, ABHD14B, ACACA, ACACB, ACBD3, ACBD5, ACOX3, ACP1, ACP2, ACSL1, ACSL3, ACSL4, ACSS2, ACTN4, ACYP2, ADAMTS1, ADAR, ADD3, ADI1, ADIPOQ, ADK, AFG3L2, AGPAT2, AGTRAP, AHSA1, AIFM2, AKR1C1, ALDH1A3, ALDH3A2, ALDOC, ALG1, ANK2, ANO10, ANO6, ANP32B, AOC3, AOX1, AP1B1, AP1M1, AP2A1, APOC1, APOL2, ARF3, ARF6, ARFGAP1, ARFGAP2, ARHGAP18, ARHGDIA, ARHGEF2, ARL8B, ARMCX3, ARPC5, ARRB1, ASL, ATAD3B, ATL2, ATL3, ATP13A1, ATP1A1, ATP2A2, ATP2B1, ATP6V1G1, AUP1, B4GALT1, BAG6, BASP1, BCAP31, BCL2L13, BLVRA, BSG, BZW1, CALB2, CALD1, CALU, CAMK1, CAND1, CAPN5, CAPRIN1, CASK, CASP7, CAV1, CCDC47, CCDC50, CCDC6, CCDC80, CD248, CD276, CD36, CD47, CD99, CDH13, CDIPT, CDV3, CEPT1, CERCAM, CHMP4A, CHMP6, CHP1, CIAPIN1, CKMT2, CLMN, CLPB, CLPTM1, CLTA, CLTB, CNN3, CNP, COL12A1, COL15A1, COL1A1, COL1A2, COL3A1, COL4A2, COL5A2, COL5A3, COL8A1, COMMD1, COMT, COPA, COPS7A, COPZ1, CORO7-PAM16, CPOX, CRELD1, CSDE1, CSE1L, CSPG4, CTHRC1, CTNNA1, CTNND1, CTPS1, CTSC, CUL3, CYBRD1, CYP51A1, CYRIB, D2HGDH, DBNL, DCPS, DCTN1, DCTN4, DDI2, DDRGK1, DDX42 (PMID 34186270)
- DECR2, DERL1, DGAT1, DHCR24, DHCR7, DHRS7, DOCK11, DYNC1H1, DYNC1I2, DYNLL2, ECPAS, EFTUD2, EHBP1, EHD4, EIF2B1, EIF2B2, EIF3A, EIF3E, EIF3K, EIF3L, EIF3M, EIF4G1, ELOB, ELOC, ELOVL5, EMC1, EMC4, ENO2, EPB41L2, EPN1, ERAP1, ERGIC3, ESYT2, EWSR1, EXOC2, FADS1, FADS2, FAM114A1, FAP, FASN, FBLN2, FDFT1, FDX1, FERMT2, FHIP2A, FLII, FLNA, FN3KRP, FUNDC2, G3BP1, GAA, GAPDHS, GAR1, GATB, GBE1, GBP2, GCLC, GCN1, GDI1, GIGYF2, GLG1, GLUL, GNAI2, GNAI3, GNAS, GNPDA2, GPS1, GSK3B, H1-0, HACD3, HACL2, HAGH, HDLBP, HK2, HLA-A, HM13, HMGB1, HMGCS1, HMGN1, HMGN2, HMGN3, HMGN4, HOOK3, HSD17B10, HSD17B12, HSP90AA1, HSP90AB1, HSPB1, HSPG2, HUWE1, IDE, IDI1, IGF2R, ILF2, IMPA1, IPO9, IQGAP1, ITGB5, KDSR, KPNA3, KPNA6, KRT18, KRT7, KTN1, L3HYPDH, LAIR1, LAMA4, LAMB1, LAMB2, LAMC1, LANCL1, LANCL2, LDHA, LETM1, LGMN, LIPE, LMCD1, LMNB1, LNPEP, LNPK, LRP1, LSS, LTA4H, M6PR, MAGOH, MAN2B1, MANF, MAP1A, MAP1B, MAP4K4, MAP7D1, MAPK1, MAPK9, MAPRE1, MAPRE3, MARCKS, MARCKSL1, MARS1, MBNL1, MBOAT7, MCAM, MCFD2, METAP1, MFN2, MGLL, MGST1, MIA3, MID1IP1, MIEF1, MINDY1 (PMID 34186270)
- MME, MMS19, MMUT, MOB1B, MRPL10, MRPL49, MSMO1, MTARC2, MTDH, MVD, MXRA7, MYL9, MYO1D, MYOF, NAE1, NAGA, NAGLU, NAPG, NAPRT, NAV1, NCLN, NDUFA13, NDUFB11, NDUFB4, NDUFB5, NDUFS2, NDUFS7, NECAP1, NEK9, NEU1, NEXN, NID1, NID2, NNT, NOL3, NOMO3, NOP58, NPC1, NPEPL1, NQO1, NQO2, NRBP1, NSDHL, NT5C2, NT5DC1, NUDT16, NUDT19, NUP93, OGA, OSBPL8, OSBPL9, PAFAH1B2, PAIP2, PALM2AKAP2, PARP1, PBXIP1, PC, PCCB, PCOLCE, PDE12, PDE3B, PDLIM7, PEBP1, PFDN2, PFDN4, PGD, PGLS, PGRMC2, PHF5A, PHGDH, PICALM, PIGS, PIN1, PIN4, PIR, PLXNB2, PNPLA2, POR, POSTN, PPM1A, PPP2R5D, PPP3CA, PRDX5, PRKAA1, PRKACA, PRKAR2B, PRKDC, PRKRA, PRNP, PRPF8, PRRC2C, PRXL2A, PSMD1, PSMD11, PSMD5, PSMD7, PTBP3, PTCD3, PTER, PTX3, PURB, PXDN, PYCR2, PYM1, QARS1, QKI, RAB11B, RAB13, RAB18, RAB1A, RAB1B, RAB21, RAB32, RAB35, RAB5A, RAB5B, RAB8A, RAB8B, RAC1, RAC3, RAD23B, RAI14, RALA, RAP1GDS1, RAP2B, RASA1, RBBP7, RCN1, RDH10, RDH11, RECQL, RER1, RETREG3, RFTN1, RHEB, RHOA, RHOG, RHOT1, RNF14, RPL10A, RPL18, RPL23, RPL36, RPN1, RPN2, RPS12, RPS27, RPS27A, RPS3, RPS4X (PMID 34186270)
- RPS5, RRAS2, RRBP1, RSU1, RTN4, SAR1A, SBDS, SCAMP5, SCD, SCFD1, SDF2, SDF4, SEC22B, SEC23A, SEC23IP, SEC24C, SEC62, SERPINB6, SH3D19, SH3GLB1, SKIC2, SLC16A1, SLC16A7, SLC17A5, SLC25A1, SLC25A12, SLC25A4, SLC27A1, SLC2A5, SLC30A9, SLC39A7, SLC9A1, SLTM, SMAD2, SMS, SNRNP200, SNRPG, SORD, SORT1, SPCS1, SPTBN1, SRP14, SRP68, SRP72, SRP9, SRPRB, SRSF1, SSR3, SSRP1, STAT1, STAT3, STAT5A, STAU1, STBD1, STK39, STX8, SUMF2, SUMO2, SUN2, SUPV3L1, SYNPO2, TAGLN, TES, TGOLN2, THEM6, THRSP, THSD4, THY1, TIGAR, TIPRL, TK2, TM7SF2, TM9SF2, TM9SF3, TMED4, TMEM120A, TMEM135, TMEM179B, TMEM205, TMEM87A, TMOD3, TMPO, TNFAIP8, CNOT12, TNPO1, TNS1, TPD52L2, TPM1, TPM2, TRIM22, TRIP12, TRNT1, TSG101, TTC38, TTLL12, TUBA1A, TUBB, TUBB2A, TUBB4B, TUBB6, TYMP, UBE2D3, UBE2I, UBE2M, UBE2N, UBXN4, UCHL5, UNC45A, UPF1, USO1, USP15, USP24, UTRN, VAC14, VAMP2, VAPA, VAPB, VASP, VBP1, VDAC3, VPS18, VPS26B, VPS4B, WASHC2A, WASHC5, WBP2, WTAP, XRN2, YBX3, YES1, ZC3H15, ZMPSTE24, ZNF207, ZYX (PMID 34186270)
- ABLIM1, ACAA1, ACAA2, ACADM, ACADS, ACADSB, ACADVL, ACAT1, ACO2, ACSF2, ACTC1, ACTG1, ACTN1, ACTN2, ACTR1A, ACTR2, ACY1, ACYP1, ADAM10, ADD1, ADH5, ADPRHL1, AFDN, AGL, AHNAK2, AIFM1, AIMP1, AK2, AK3, AK4, AKR1A1, ALDH1A1, ALDH1B1, ALDH2, ALDH4A1, ALDH6A1, ALDH7A1, ALDH9A1, ALKBH5, ANXA1, ANXA3, ANXA4, ANXA5, ANXA6, ANXA7, AP2A2, AP2B1, AP2M1, APOBEC2, ARCN1, ARF4, ARHGAP1, ARL3, ARPC1A, ARPC2, ARPC4, ASAH1, ASPH, ASS1, ATOX1, ATP1B1, ATP5F1C, ATP5F1D, ATP5ME, ATP5MF, ATP5MG, ATP5MK, ATP5PB, ATP5PD, ATP5PF, ATP5PO, ATXN10, B2M, BACC1, BAG3, BCAM, BCAT2, BDH2, BPNT1, BRK1, BZW2, CAB39, CALR, CANX, CAP2, CAPG, CAPN2, CAPZA1, CAPZA2, CAPZB, CAST, CCS, CDC42, CFL2, CGNL1, CHCHD3, CHMP5, CISD1, CKB, CKM, CLIC4, CLTC, CMPK1, CNN1, COG3, COL4A1, COPB2, COPE, COPG1, COPS4, COPS6, COPS8, CORO1B, CORO1C, COTL1, COX4I1, COX5B, COX6B1, COX6C, COX7A2L, COXFA4, CPNE1, CPT2, CPVL, CRABP2, CRIP1, CRIP2, CRKL, CRYAB, CS, CSRP3, CSTB, CTBP1, CTSL, CUTA, CYB5A, CYB5R3, CYC1, CYCS, CYFIP1, CZIB, DBI, DCTN2, DCXR, DDAH1, DDAH2, DECR1, DFFA, DIABLO, DLAT (PMID 37567409)
- DLD, DLST, DNAJB11, DNAJC11, DPP4, DPYSL3, DSG2, DSP, DSTN, DUSP3, DYNLT1, ECH1, ECHS1, ECI1, ECI2, EEA1, EEF1A2, EIF4A2, EIF5, EML4, ENO1, ENO3, EPB41L3, ERLIN2, ERP44, ESD, ETFA, ETFB, EZR, FABP3, FAM162A, TSLIG3B, FH, FHL2, FIP1L1, FIS1, FKBP10, FKBP1A, FKBP2, FKBP5, FLNB, FLNC, FLOT1, FLOT2, FNTA, FSCN1, GALK1, GAMT, GANAB, GAPVD1, GATM, GCA, GET3, GFM1, GHITM, GLB1, GLOD4, GLRX5, GLUD1, GNB2, GNS, GOLGA2, GORASP2, GOT1, GOT2, GPI, GRHPR, GRN, GRPEL1, GSR, GSTK1, GSTM3, GSTO1, GYG1, H1-10, H1-5, HADH, HADHA, HADHB, HARS1, HDGF, HDGFL2, HDHD5, HEBP1, HEBP2, HGS, HIBADH, HIBCH, HINT1, HMGA2, HMGB2, HNRNPH2, HNRNPR, HNRNPUL1, HNRNPUL2, HP1BP3, HRC, HSDL2, HSPA5, HSPB2, HSPB7, HSPB8, IARS2, IDH2, IDH3A, IDH3B, IDH3G, IGF2BP2, ILK, IMMT, IRGQ, ISOC1, ISOC2, ISYNA1, ITPA, IVD, JUP, KIF5B, KLC4, LAMA1, LAMP1, LAMTOR2, LAMTOR5, LAP3, LDB3, LGALS1, LGALS3BP, LMAN1, LMAN2, LMNA, LMNB2, LONP1, LRRC47, LSM2, LSM4, LSM8, LYPLA1, LYPLAL1, MACROD1, MACROH2A1, MACROH2A2, MAP2K2, MB, MCCC2, MDH1, MDH2, ME2, MGST3, MIX23, MLEC (PMID 37567409)
- MLIP, MOB4, MOGS, MPST, MRPL12, MRPL15, MRPS22, MTCH2, MTPN, MYADM, MYBPC3, MYH10, MYH2, MYH4, MYH6, MYH7, MYL12B, MYL3, MYL4, MYL7, MYLK3, MYO18A, MYO6, MYOM1, MYOZ2, NAGK, NANS, NAP1L4, NCSTN, NDRG1, NDRG2, NDUFA10, NDUFA12, NDUFA5, NDUFA7, NDUFA8, NDUFA9, NDUFAB1, NDUFB1, NDUFB10, NDUFB9, NDUFS1, NDUFS3, NDUFS6, NDUFS8, NDUFV1, NDUFV2, NHERF1, NIPSNAP1, NIT2, NOP56, NPC2, NSFL1C, NUCB1, NUCB2, NUCKS1, NUDT5, NUMA1, NUTF2, OBSCN, OBSL1, OGDH, OPA1, OTUB1, OXSR1, P4HA1, P4HA2, P4HB, PACSIN2, PAFAH1B1, PAFAH1B3, PAK2, PALLD, PCCA, PCMT1, PCYOX1, PDCD5, PDCD6IP, PDHB, PDK1, PDLIM1, PDLIM5, PEA15, PEX19, PFDN1, PFDN5, PFKL, PFKM, PFKP, PFN2, PGK1, PGM1, PGM3, PGM5, PGP, PHB1, PHPT1, PITHD1, PKM, PKP2, PLEC, PLIN2, PLIN3, PLOD1, PLOD2, PLOD3, PLPBP, PLS3, PMPCA, PMPCB, POPDC1, POPDC2, PPA2, PPIB, PPIF, PPL, PPP1CB, PPP1R12A, PPP1R7, PPP5C, PRCP, PRDX2, PRDX3, PRDX4, PREP, PRKAR2A, PRKCSH, PRRC1, PSAP, PSMA1, PSMA2, PSMA6, PSMB4, PSMB6, PSMD9, PSME1, PSME2, PXN, PYGB, PYGL, PYGM, QDPR, QPRT, RAB14, RAB2A, RAB5C, RAB6A, RAB7A, RAD23A, RBP1 (PMID 37567409)
- RBPMS, RBX1, RCSD1, RDX, RNH1, RNMT, RNPEP, RO60, RPA3, RPRD1B, S100A10, S100A11, S100A13, SAMM50, SARS1, SCARB2, SCO1, SCOC, SCP2, SCRN1, SDCBP, SDHA, SEC13, SEC31A, SEPTIN11, SEPTIN2, SEPTIN7, SEPTIN8, SEPTIN9, SERPINH1, SFN, SFXN1, SGTA, SH3BGR, SH3BGRL, SH3BGRL3, SHMT2, SKIC8, SLC16A3, SLC25A11, SLC25A13, SLC25A24, SLC8A1, SMYD1, SNX1, SNX12, SNX2, SNX3, SNX6, SORBS2, SPAG7, SPTAN1, SRI, STOML2, STRN, STX7, SUCLA2, SUCLG1, SUCLG2, SVIL, SYNPO2L, TACO1, TF, TFAM, TFG, TIMM8A, TIMM9, TLN1, TLN2, TMED10, TMED7, TMED9, TMSB4X, TNNC1, TNNI1, TNPO2, TOMM70, TPI1, TPM4, TPP1, TRIOBP, TST, TTN, TUBB8, TUFM, TXNDC17, UBA1, UBA3, UBQLN1, UBQLN2, UFD1, UFM1, UNC45B, UQCRB, UQCRC1, UQCRC2, UROD, USP5, VAMP3, VDAC1, VDAC2, VPS26A, VPS29, VPS35, VTA1, WDR1, XIRP1, XPNPEP1, YAP1, YWHAB, YWHAE, YWHAG, YWHAZ, ZC3HAV1L (PMID 37567409)
- AAAS, ADARB2, ANKRD31, ANP32A, ANXA2, APMAP, APOD, APOE, APOM, ARFGAP3, ARL1, ARL6IP5, ARPC3, ARPC4-TTLL3, ARRDC1, ASCC2, ASNS, ATP5F1B, ATP5F1E, ATP5MF-PTCD1, ATP5MJ, ATP6AP2, ATP6V0D1, BCKDHB, BET1, BRD9, CCNI, CD63, CHAC2, CIAO2A, COA3, COA7, MT-CO1, MT-CO2, COX20, CSNK1D, DARS2, DCHS2, DDX39A, DNAH17, DNAJB12, ELOF1, EMC10, EPB41L1, EPHX1, EXOSC5, EXTL2, F5, FARP2, FGB, FGFR1OP2, GAPDH, GDF11, GLO1, GNL3L, GPX3, GTF2H4, GUSB, GXYLT1, H2AC21, HBD, HSPE1, JAGN1, LETMD1, LGALS3, LUC7L, MIF, MOV10, MRPL33, MRPL57, MRPS16, MTX3, MT-ND2, OR1M1, OSTM1, PAXX, PDCD6, PDIA3, PHACTR4, PHF2, PLCH1, POFUT1, PPP1CA, PRAF2, PRDX6, PSCA, PTPA, PTPRK, RAB10, RAB27B, RAP2C, REM1, RPL14, RPL15, RPL19, RPLP1, RPS13, RPS24, RPS9, S100A6, SDHB, SDHC, SEC11A, SEC61B, SERPINF2, SGMS1, SH3YL1, SLC23A1, SLC25A3, SLC25A5, SLC25A6, SNRPD3, SNRPE, SOD2, SPARC, SSR4, STT3A, STXBP1, SURF4, TBCE, TMEM41A, TMOD2, TMTC3, TOR1A, TRAPPC3, TSPAN3, TUBA4A, TXNDC12, UCK2, VPS33A, VTN, YBEY, YIPF5 (PMID 33376534)
- ANKRD13A, APIP, ARFGEF2, BRF1, C17orf75, CNIH4, COPG2, EIF1, GTF2B, IPO11, KIF16B, LTN1, MLLT11, MYL6, NECTIN2, PAPSS1, RABL6, RBL1, RFLNB, RPUSD3, SLC27A4, STK3, TSC22D2, TTI1 (PMID 32981897)
- BANF1, FABP7, H1-2, KIF11, LIN28A, PRSS23, RPL13, RPL29, RPL35, SALL2, SFRP2, SMOC1, TYMS (PMID 37664457)
- AKNA, CMPK2, CORO1A, DHRS13, MAPK3, PDHX, RANBP9, SMAD3, SNX9, ZFR2 (PMID 33181973)
- CASP9, CCNA2, CCNF, E2F1, E2F3, ENDOG, MCL1, PCNA, TP53 (PMID 21277958)
- CTNNB1, CTTN, FDXR, GSS, MAP4, MFGE8, TGFB1, TNC (PMID 33024228)
- CCNE2, MCM2, MCM3, MCM4, MCM5, MCM6 (PMID 33516137)
- ACTA2, ATP5F1A, CD44, NFE2L1, PPARGC1A (PMID 35597549)
- CAPN1, DLG4, GRIP1, NOS1, SYN (PMID 30953815)
- DNM1L, MFF, MLKL, RIPK1, RIPK3 (PMID 36549428)
- HMOX1, HSD17B14, MAP1LC3B, RAD50, TP53BP1 (PMID 29275510)
- ATM, CDK6, CHEK1, CHEK2 (PMID 36633214)
- BRCA1, BRCA2, CCNE1, MYC (PMID 25933419)
- CYP11A1, CYP17A1, HSD17B1, HSD3B1 (PMID 34537452)
- FAS, TNFRSF10A, TNFRSF10B, TNFSF10 (PMID 38372072)
- HYOU1, MTHFD1, PARK7, VCP (PMID 33670352)
- AKT1, EIF4EBP1, RPS6 (PMID 21890461)
- BCL2, BCL2L1, BIRC5 (PMID 19270784)
- CASP1, GSDMD, NLRP3 (PMID 35439536)
- CCN2, EGR1, FOS (PMID 22552965)
- CCND2, GLI1, SHH (PMID 29307715)
- CCND3, CDK2, ESR1 (PMID 23222814)
- CEBPB, SP1, STAR (PMID 30206973)
- CERS2, CERS6, SPTLC1 (PMID 39809339)
- CTSB, CXCR4, SNAI2 (PMID 28844962)
- DNMT1, DNMT3A, DNMT3B (PMID 32105160)
- HEXB, NFKB1, RELA (PMID 20499049)
- HTR3A, HTR3B, HTR3C (PMID 34743013)
- MMP2, MMP9, TIMP2 (PMID 19956873)
- ABCC2, ABCC3 (PMID 18634814)
- ACHE, CASP8 (PMID 30238673)
- AURKB, NES (PMID 35069845)
- BAK1, BAX (PMID 33039870)
- BDNF, IL1B (PMID 31339859)
- CCND1, CDK4 (PMID 19361625)
- CD80, ICAM1 (PMID 35628159)
- CDCA8, SGO2 (PMID 23142537)
- CDKN1A, CDKN1B (PMID 29383186)
- CEBPA, DDIT3 (PMID 35622622)
- CXCL5, IL19 (PMID 31715268)
- CXCL8, IFNA2 (PMID 39004390)
- ERVFRD-1, ERVW-1 (PMID 31278978)
- GPER1, SOD1 (PMID 28426875)
- GRB2, SOS1 (PMID 30615907)
- HIF1A, VEGFA (PMID 28964603)
- ITGA2, XBP1 (PMID 36306618)
- LEP, TNF (PMID 27145005)
- NANOG, POU5F1 (PMID 23391485)
- NCOA1, NCOA3 (PMID 29330934)
- NPC1L1, SREBF2 (PMID 28057006)
- OCLN, TJP1 (PMID 32559890)
- SELL, TLR4 (PMID 32080224)
- SLC1A3, YY1 (PMID 32363662)
- SNAI1, VIM (PMID 25690688)
- AGT (PMID 30677511)
- APAF1 (PMID 38421590)
- ATF4 (PMID 37944787)
- ATG7 (PMID 37257343)
- BECN1 (PMID 34439521)
- CASP3 (PMID 28951153)
- CCNB1 (PMID 29128613)
- CDH2 (PMID 24997338)
- CDH3 (PMID 33469997)
- CDK1 (PMID 25130739)
- CDKN1C (PMID 26027920)
- CDKN2A (PMID 22258036)
- CTSD (PMID 26407941)
- CXCL12 (PMID 22549810)
- CYP1A1 (PMID 31374317)
- CYP3A4 (PMID 15650019)
- EGFR (PMID 31016847)
- ESR2 (PMID 14664715)
- ESRRA (PMID 24231368)
- ESRRG (PMID 27038254)
- EZH2 (PMID 21761357)
- FABP4 (PMID 24418828)
- FN1 (PMID 26363213)
- GOLPH3 (PMID 38828452)
- GPER1 (PMID 32325111)
- H2AX (PMID 16462019)
- HDAC6 (PMID 34910997)
- HSD11B2 (PMID 30352284)
- IGFBP1 (PMID 21273127)
- IL2RA (PMID 29066408)
- IL6 (PMID 29793316)
- INSL3 (PMID 28482050)
- ITGB1 (PMID 25534675)
- ITGB2 (PMID 14555285)
- KDM2A (PMID 37315367)
- KDR (PMID 25982407)
- LEPR (PMID 22343039)
- LHB (PMID 24786630)
- LPL (PMID 25143472)
- NFATC2 (PMID 31714645)
- NFE2L2 (PMID 29960846)
- NOS2 (PMID 30112920)
- NOS3 (PMID 29964091)
- PGR (PMID 10411312)
- PPARG (PMID 32623698)
- PPP3CB (PMID 31830493)
- PTEN (PMID 24831732)
- PTGDS (PMID 32753632)
- PTGS2 (PMID 28709031)
- SASS6 (PMID 30980863)
- SIM2 (PMID 32028606)
- SKIL (PMID 24308608)
- SLC2A1 (PMID 32403449)
- SLC6A3 (PMID 27494678)
- SOX2 (PMID 28244015)
- SQSTM1 (PMID 34281243)
- SREBF1 (PMID 28483554)
- TFF1 (PMID 11693576)
- TP53 (PMID 36572933)
- TRP63 (PMID 37690528)
- WDR5 (PMID 33022573)

Bisphenol A results in increased methylation of gene:
- ABCA3, ABCA9, ABCB1, ABCB5, ABHD5, ABRAXAS1, ACADSB, ACAP1, ACAP3, ACP1, ACSL1, ACTA2, ACTL7A, ACTN3, ACYP2, ADAM23, ADAMTS12, ADAMTS3, ADAMTSL1, ADCYAP1R1, ADGRB3, ADGRL2, ADPRH, ADRB1, AFF1, AFTPH, AGBL4, AK5, AKR1C3, AKT3, ALKBH8, ALPI, AMDHD1, AMOT, AMPD2, AMPH, ANAPC7, ANKFY1, ANKRD10, ANKRD22, ANKRD27, ANKRD55, ANO3, AP1M1, AP2M1, APBB1, APBB2, ARGLU1, ARHGAP28, ARHGAP36, ARHGAP39, ARHGEF10, ARHGEF3, ARHGEF38, ARHGEF7, ARID1A, ARID2, ARMCX2, ARMH1, ARPP21, ARSB, ASF1A, ASIC2, ATF5, ATG16L1, ATP10A, ATP13A3, ATP2B3, ATP6V0B, ATP6V1G3, ATP7B, ATXN1, B3GALT4, B3GAT1, B4GALNT3, BAIAP2, BAZ1B, BAZ2B, BBS2, BCOR, BEND3, BHLHE22, BIN3, BKGD, BLTP3B, BLVRA, BMPR1A, BMPR1B, BNIP5, BOLA3, BPGM, BPNT2, BPTF, BRD4, BRINP1, BTBD18, BTLA, BTNL9, BTRC, C11orf40, C12orf76, C1orf87, C2orf72, C5orf47, C6orf62, C7orf57, CA5BP1, CABLES1, CACNA1F, CACNA2D1, CACNA2D3, CACNG2, CADM2, CADPS2, CALCR, CALHM5, CAMK2D, CAMK4, CAPS2, CAPZA3, CARHSP1, CARMIL2, CARMN, CASC16, CATSPERG, CBLN4, CCDC122, CCDC13, CCDC60, CCDC92, CCNB2, CCR4, CD1D, CD55, CDC14A, CDC20B, CDC42EP5, CDH19, CDH2, CDH8, CDH9, CDK15, CDK5RAP2, CDK8, CEBPA, CECR7, CELF1, CELF5, CELSR2, CEP126 (PMID 31601247)
- CEP128, CEP162, CEP78, CEP85L, CFAP206, CFAP299, CFAP70, CFL1P1, CFTR, CHCHD3, CHD1, CHD4, CHD7, CHMP2B, CHMP3, CHN1, CHODL, CHST8, CLCA4, CLDN18, CLEC4E, CLK3, CLNK, CLTC, CMSS1, CNGA1, CNGA3, CNOT2, CNPY1, CNTN4, CNTNAP1, COBLL1, COG5, COL4A6, COL6A5, COPS8, CORIN, CPLX4, CPNE4, CPVL, CREM, CRH, CROCC, CROT, CRPPA, CRTC1, CRYBG1, CST3, CT62, CTNNBIP1, CTNND2, CUEDC1, CUL1, CXCL5, CXorf38, CYCS, CYP11A1, CYP26C1, CYP2C18, CYP4V2, CYS1, DAB2, DAW1, DAXX, DBX2, DCHS2, DDAH1, DDI1, DDOST, DENND1B, DERA, DGKB, DIAPH3, DIO2, DIO3, DIXDC1, DMKN, DNAAF4, DNAH8, DNAI7, DNAJC1, DNAJC6, DNALI1, DNM1, DOCK11, DOCK3, DONSON, DPH6, DPH6-DT, DPYS, DPYSL2, DRAM1, DRC1, DSC2, DVL1, DYNAP, DYNLL1, DYRK3, EBI3, ECHDC1, ECT2L, EDNRB, EEF1AKMT2, EEPD1, EFCAB11, EFEMP1, EFEMP2, EGR1, EIF2AK1, EIF4G3, ELMOD1, ENDOD1, ENPP4, ENTPD6, EPB41, EPHA5, EPHB4, EPHX1, EPSTI1, ERBB4, ERCC6L, EREG, ERICH6B, ESRRB, ETV5, EVA1B, EVC, EXO5, EXOC2, EXOC6, EYS, FAM167A-AS1, FAM168A, FAM174C, FAM199X, SACK1B, FAP, FAT3, FBN2, FBXL13, FBXL9P, FBXO28, FBXO3, FBXO34, FBXW10, FGF14, FHAD1, FHL2, FIBIN, FNDC11 (PMID 31601247)
- FOXG1, FOXM1, FOXP4, FPGT-TNNI3K, FRMPD4, FSIP2, FUOM, FXYD1, FYB2, FZD10-AS1, FZD2, GABRA1, GABRA5, GABRB1, GABRE, GABRG2, GALC, GALNT10, GALNT14, GALNT9, GBX1, GCM1, GDPD1, GFOD1, GLDC, GLRA3, GLUD1, GLUL, GNG2, GNG5, GNPDA2, GOT2, GPC1, GPC3, GPC5, GPHB5, GPR156, GPR32, GPR39, GRID1, GRID2IP, GS1-24F4.2, GSDME, GTF2H1, GUCY2C, GUCY2GP, GULP1, GZMA, HARS1, HAUS4, HCN2, HDAC8, HECW2, HELB, HEMGN, HEPACAM, HIBADH, HIKESHI, HIVEP3, HLA-DOA, HLA-DRB1, HMBOX1, HNF4G, HNRNPA1, HNRNPU, HOOK3, HOXA11, HOXA3, HOXC12, HPCA, HPF1, HPGDS, HSD52, HTR2C, HTR3B, HYOU1, IAPP, IFI30, IFNA5, IFT172, IGDCC4, IGFL4, IKZF2, IL1B, IL1RAPL1, IL22, ILRUN, INHA, INHBC, INPP4B, IPCEF1, SNHG14, IREB2, IRF2, ISL1, ISL1-DT, ITGA11, ITGB6, ITIH6, ITM2C, IVL, JADE2, JADE3, JAZF1, KANSL1L, KBTBD11, KCND2, KCNG3, KCNIP4, KCNJ2, KCNJ6, KCNK10, KCNT2, KCTD8, KDM7A-DT, KHDRBS2, KIAA0586, KIAA0825, KIF13B, KIF3A, KIF4A, KIF5C, KIR2DS4, KLF8, KLHDC10, KLK9, KMT2D, KPNA3, KRTAP10-11, KRTAP20-2, KYAT3, L3MBTL4, LAMB4, LAP3, LARGE1, LARP4B, LEKR1, LGI4, LGMN, LHFPL1, LHFPL2, LIMCH1, LIN7A, LIN9, LINC00158, LINC00305, LINC00624, LINC00692, LINC00693, LINC00698 (PMID 31601247)
- LINC00907, LINC00924, LINC00926, LINC00933, LINC00977, LINC01096, LINC01102, LINC01203, LINC01257, LINC01260, LINC01618, LINC01776, LINC01907, LINC02035, LINGO2, LMNTD1, LMO7, LPAL2, LPO, LRCH2, LRG1, LRRC55, LSM2, LSM8, LSMEM1, LYAR, LYSMD2, LYSMD4, LYST, MACIR, MAFA, MAJIN, MALT1, MAP2, MAP2K4, MAP3K19, MAP4, MAP6D1, MAP9, MAPK1, MAPK10, MAPK4, MAPRE3, MAT1A, MBD2, MBNL1, MBOAT7, MCM8, MEF2A, MET, METRNL, METTL25, MFHAS1, MFN1, MGAT4C, MGMT, MICA, MICU3, MIER1, MINPP1, MIR1185-2, MIR1283-2, MIR137, MIR3610, MIR3615, MIR508, MIR548AI, MIR597, MIR9-3HG, MKRN7P, MNS1, MOB3A, MOBP, MOGAT1, MOS, MOSPD1, MPDZ, MREG, MRPS10, MRPS24, MS4A5, MSR1, MSRB3, MSX1, MTERF4, MTOR, MXI1, MYLK4, MYO15B, MYO1B, MYOG, MYOM2, MYOZ3, NALCN, NATD1, NAV3, NBEAP1, NBPF10, NCAPH2, NCOR1, NDC1, NEK6, NEMF, NEO1, NFKBIZ, NHEG1, NIBAN1, NLK, NME7, NOL3, NOL4, NOS1, NPR1, NPR3, NR2F1, NR4A2, NRL, NRP1, NRP2, NRXN3, NSMCE2, NTRK2, NUB1, NXPH4, OACYLP, OLFM3, OPA1, OPN5, OR2S2, OR2T6, OR2T8, OR4K1, OR4K13, OR51A7, OR5D16, OR5H6, OR5K2, OR5W2, OR6C1, OR6C65, OR8J1, ORMDL3, OS9, OSCP1, OTUD6A, PAGE2, PAK1, PALB2, PALM, PAPLN (PMID 31601247)
- PAPSS1, PAQR3, PARK7, PARP15, PARP2, PARP8, PARVB, PATL2, PAX6, PAX8, PCDHB10, PCDHB16, PCDHB7, PCLO, PDCD6, PDE10A, PDE11A, PDE4A, PDE4B, PDE9A, PDGFRL, PDP2, PDZRN4, PELP1, PER2, PEX11G, PEX7, PGS1, PHF21B, PHOX2B, PI15, PIBF1, PIDD1, PIGH, PIGL, PIM2, PIRT, PKD1L1, PKHD1, PLAAT1, PLAG1, PLD1, PLEKHG3, PLEKHG4B, PLOD3, PLPPR5, PLSCR4, PLXNB1, POLR2I, PPIA, PPM1L, PPP1R26, PPP2R2B, PPP3CC, PRAF2, PRCP, PRDM10, PRDM9, PRKCI, PRPF40B, PRR23A, PRRC1, PRRC2A, PRTG, PSMC1, PSMF1, PSMG3, PTCH2, PTCHD1, PTER, PTGER2, PTPN12, PTPRB, PTPRD, PTPRE, PTPRG, PTPRN2-AS1, RAB19, RAB3C, RAB3IP, RAB40C, RADIL, RAET1E-AS1, RAG1, RASA2, RASAL2, RASSF3, RBFOX3, RBM12B, RBM15-AS1, RCAN2, REEP1, RELN, REREP3, RFX8, RHBDD1, RHOBTB1, RIC8B, RIF1, RIMS1, RIMS2, RIPK1, RMDN2, RNASET2, RNF144A, RNF150, RNF152, RNF220, ROBO1, ROCK2, RPA3, RPL11, RPL30, RPL8, RPS12, RPS6KA5, RTN4RL2, RUBCNL, RXFP2, SALL2, SAMD4A, SAMHD1, SANBR, SBF2, SBK1, SCFD2, SCG2, SCLT1, SCN4A, SCNN1G, SCUBE1, SDCCAG8, SDF2, SDHAP3, SDHB, SEC22A, SEH1L, SERINC2, SERPINA13P, SERPINB10, SERPINB13, SERPINB5, SERPINE2, SERTM2, SETBP1, SETD4, SETD5, SGCZ, SH3BP4, SHISA6 (PMID 31601247)
- SHPRH, SLC16A7, SLC16A9, SLC17A3, SLC1A1, SLC22A11, SLC24A3, SLC25A3, SLC25A4, SLC2A9, SLC34A2, SLC35D1, SLC35F3, SLC39A11, SLC3A1, SLC4A3, SLC6A15, SLC6A19, SLC9A3, SLIT3, SLN, SLX4IP, SMC5-DT, SMPX, SNAP25-AS1, SNCA, SNORA20, SNORA47, SNORD115-47, SNTB2, SNX9, SORCS1, SOS2, SOX1, SOX2-OT, SP110, SPMAP1, SPOP, SPPL2B, SPSB1, SPSB2, SRGAP3, SRM, SSTR4, SSU72, ST6GAL2, STAMBPL1, STARD3NL, STARD4-AS1, STARD9, STIL, STK25, STOX2, STPG2, STXBP5-AS1, SULT1B1, SUN3, SWSAP1, SYBU, SYN3, SYNE2, SYNGR2, SYS1, SYTL3, TAAR2, TAF12, TAF4, TBC1D1, TBC1D5, TBPL2, TCEAL5, TCF7L1, TDRG1, TDRP, TEK, TELO2, TENM2, TERB2, TEX41, TFB1M, TFEC, TFIP11, TGS1, THEM5, THTPA, TIAL1, TIPRL, TLE1, TLE4, TMC5, TMEM11, TMEM164, TMEM200A, TMEM218, TMEM255A, CDC50A, TMF1, TMPRSS11A, TMTC2, TNFRSF18, TP53BP1, TPK1, TPTE2, IFT54, TRAT1, TRIM8, TRIO, TRPM3, TSHR, TSHZ1, TSPAN12, TSPAN5, TTC19, TTLL10, TTLL4, UBE2E3, UBE2K, UBXN7, UGT2B15, UNC13C, UNC5A, UNC79, UPRT, URI1, VAV3, VN1R2, VNN2, VPS13C, VWA3B, WAKMAR2, WSCD1, WT1, WWC2, XKRX, XPO1, YWHAEP1, ZBTB44, ZBTB5, ZC3H8, ZCCHC24, ZCCHC8, ZDHHC14, ZDHHC20, ZEB2, ZFHX4, ZFY, ZKSCAN8, ZMAT4, ZNF10, ZNF207 (PMID 31601247)
